Candidate Homo sapiens genes, from OCR of the figure and alias matching: KLHL27, SHD, CS

Caption: Developmental gene expression changes in the (A) methylerythritol phosphate (MEP) pathway, the (B) mevalonic acid (MVA) pathway, and the (C) shikimate/phenylpropanoid pathway are illustrated as in . AACT: acetyl-CoA acetyltransferase, ADT: arogenate dehydratase, BALDH: benzaldehyde dehydrogenase, BAMT: S-adenosyl-L-methionine:benzoic acid carboxyl methyltransferase, CM: chorismate mutase, CMK: 4-(cytidine 5′-diphospho)-2-C-methyl-D-erythritol kinase, CS: chorismate synthase, DAHP: 3-deoxy-arabino-heptulonate 7-phosphate, DAHPS: 3-deoxy-7-phosphoheptulonate synthase, DHD/SHD: dehydroquinate dehydratase/shikimate dehydrogenase, DHQS: 3-dehydroquinate synthase, DMAPP: dimethylallyl pyrophosphate, DXS: 1-deoxy-D-xylulose 5-phosphate, DXR: 1-deoxy-D-xylulose-5-phosphate reductoisomerase, EPSP: 3-enolpyruvyl-shikimate-5-phosphate, EPSPS: 3-phosphoshikimate 1-carboxyvinyltransferase, FPP: farnesyl pyrophosphate, FPPS: farnesyl pyrophosphate synthase, GPP: geranyl pyrophosphate, GPPS: geranyl pyrophosphate synthase, HDS: 4-hydroxy-3-methylbut-2-en-1-yl diphosphate synthase, HMBDP: (E)-4-hydroxy-3-methylbut-2-en-1-yl diphosphate, HMG-CoA: hydroxymethylglutaryl-CoA, HMGR: hydroxymethylglutaryl-CoA reductase, HMGS: hydroxymethylglutaryl-CoA synthase, IDS: isopentenyl diphosphate synthase, IPP: isopentenyl pyrophosphate, IPPI: isopentenyl pyrophosphate isomerase, MCT: 2-C-methyl-D-erythritol 4-phosphate cytidylyltransferase, MECPD: 2-C-methyl-D-erythritol 2,4-cyclodiphosphate, MECPS: 2-C- methyl-D-erythritol 2,4-cyclodiphosphate synthase, MK: mevalonate kinase, MPDC: mevalonate diphosphate decarboxylase, PAL: phenylalanine ammonia lyase, PAT: prephenate aminotransferase, PMK: phosphomevalonate kinase, SK: shikimate kinase, TPS: terpene synthase.
Paper: Developmental Changes in the Metabolic Network of Snapdragon Flowers. Joëlle K. Muhlemann, et al. PLoS One. 2012;7(7):e40381. PMC3394800, F5
Pathway figure: Developmental Changes in the Metabolic Network of Snapdragon Flowers
